Ac/N-end rule pathway (MetaCyc pathway; reactions matched in BKMS-react)

1. acetyl-CoA + an N-terminal L-methionyl-L-asparaginyl-[protein] = an N-terminal Nalpha-acetyl-L-methionyl-L-asparaginyl-[protein] + CoA
   enzyme: N-terminal methionine Nalpha-acetyltransferase NatB (EC 2.3.1.254) [Homo sapiens NAA20; Mus musculus Naa20; Saccharomyces cerevisiae S288C NAT3; Arabidopsis thaliana NAA20; Bacillus subtilis subsp. subtilis str. 168 huaK]
   note: natural substrates, protein
   ids: MetaCyc RXN-17850; BRENDA BR51857
2. acetyl-CoA + an N-terminal L-methionyl-L-glutaminyl-[protein] = an N-terminal Nalpha-acetyl-L-methionyl-L-glutaminyl-[protein] + CoA
   enzyme: N-terminal methionine Nalpha-acetyltransferase NatB (EC 2.3.1.254) [Homo sapiens NAA20; Mus musculus Naa20; Saccharomyces cerevisiae S288C NAT3; Arabidopsis thaliana NAA20; Bacillus subtilis subsp. subtilis str. 168 huaK]
   note: natural substrates, protein
   ids: MetaCyc RXN-17851; BRENDA BR51858
3. acetyl-CoA + an N-terminal L-methionyl-L-aspartyl-[protein] = an N-terminal Nalpha-acetyl-L-methionyl-L-aspartyl-[protein] + CoA
   enzyme: N-terminal methionine Nalpha-acetyltransferase NatB (EC 2.3.1.254) [Homo sapiens NAA20; Mus musculus Naa20; Saccharomyces cerevisiae S288C NAT3; Arabidopsis thaliana NAA20; Bacillus subtilis subsp. subtilis str. 168 huaK]
   note: natural substrates, protein
   ids: MetaCyc RXN-17852; BRENDA BR51859
4. acetyl-CoA + an N-terminal L-methionyl-L-glutamyl-[protein] = an N-terminal Nalpha-acetyl-L-methionyl-L-glutamyl-[protein] + CoA
   enzyme: N-terminal methionine Nalpha-acetyltransferase NatB (EC 2.3.1.254) [Homo sapiens NAA20; Mus musculus Naa20; Saccharomyces cerevisiae S288C NAT3; Arabidopsis thaliana NAA20; Bacillus subtilis subsp. subtilis str. 168 huaK]
   note: natural substrates, protein
   ids: MetaCyc RXN-17853; BRENDA BR51860
5. acetyl-CoA + an N-terminal-glycyl-[protein] = an N-terminal-Nalpha-acetyl-glycyl-[protein] + CoA
   enzyme: N-terminal amino-acid Nalpha-acetyltransferase NatA (EC 2.3.1.255) [Homo sapiens NAA10, NAA11; Mus musculus Naa10, Naa11; Saccharomyces cerevisiae S288C ARD1; Arabidopsis thaliana NSI, GNAT4, GNAT5, GNAT6, GNAT7, GNAT10, NAA10]
   note: natural substrates, protein
   ids: MetaCyc RXN-17862; BRENDA BR51862
6. acetyl-CoA + an N-terminal-L-seryl-[protein] = an N-terminal-Nalpha-acetyl-L-seryl-[protein] + CoA
   enzyme: N-terminal amino-acid Nalpha-acetyltransferase NatA (EC 2.3.1.255) [Homo sapiens NAA10, NAA11; Mus musculus Naa10, Naa11; Saccharomyces cerevisiae S288C ARD1; Arabidopsis thaliana NSI, GNAT4, GNAT5, GNAT6, GNAT7, GNAT10, NAA10]
   note: natural substrates, protein
   ids: MetaCyc RXN-17863; BRENDA BR51864
7. acetyl-CoA + an N-terminal-L-valyl-[protein] = an N-terminal-Nalpha-acetyl-L-valyl-[protein] + CoA
   enzyme: N-terminal amino-acid Nalpha-acetyltransferase NatA (EC 2.3.1.255) [Homo sapiens NAA10, NAA11; Mus musculus Naa10, Naa11; Saccharomyces cerevisiae S288C ARD1; Arabidopsis thaliana NSI, GNAT4, GNAT5, GNAT6, GNAT7, GNAT10, NAA10]
   note: natural substrates, protein
   ids: MetaCyc RXN-17859; BRENDA BR51865
8. acetyl-CoA + an N-terminal-L-cysteinyl-[protein] = an N-terminal-Nalpha-acetyl-L-cysteinyl-[protein] + CoA
   enzyme: N-terminal amino-acid Nalpha-acetyltransferase NatA (EC 2.3.1.255) [Homo sapiens NAA10, NAA11; Mus musculus Naa10, Naa11; Saccharomyces cerevisiae S288C ARD1; Arabidopsis thaliana NSI, GNAT4, GNAT5, GNAT6, GNAT7, GNAT10, NAA10]
   note: natural substrates, protein
   ids: MetaCyc RXN-17861; BRENDA BR51866
9. acetyl-CoA + an N-terminal-L-threonyl-[protein] = an N-terminal-Nalpha-acetyl-L-threonyl-[protein] + CoA
   enzyme: N-terminal amino-acid Nalpha-acetyltransferase NatA (EC 2.3.1.255) [Homo sapiens NAA10, NAA11; Mus musculus Naa10, Naa11; Saccharomyces cerevisiae S288C ARD1; Arabidopsis thaliana NSI, GNAT4, GNAT5, GNAT6, GNAT7, GNAT10, NAA10]
   note: natural substrates, protein
   ids: MetaCyc RXN-17864; BRENDA BR51867
10. acetyl-CoA + an N-terminal-L-methionyl-L-leucyl-[protein] = an N-terminal-Nalpha-acetyl-L-methionyl-L-leucyl-[protein] + CoA
   enzyme: N-terminal methionine Nalpha-acetyltransferase NatC (EC 2.3.1.256) [Homo sapiens NAA30; Mus musculus Naa30; Saccharomyces cerevisiae S288C MAK3; Arabidopsis thaliana MAK3]; N-terminal methionine Nalpha-acetyltransferase NatE (EC 2.3.1.258) [Homo sapiens NAA50; Mus musculus Naa50; Saccharomyces cerevisiae S288C NAT5]
   note: natural substrates, protein
   ids: MetaCyc RXN-17854; BRENDA BR51868
11. acetyl-CoA + an N-terminal-L-methionyl-L-isoleucyl-[protein] = an N-terminal-Nalpha-acetyl-L-methionyl-L-isoleucyl-[protein] + CoA
   enzyme: N-terminal methionine Nalpha-acetyltransferase NatC (EC 2.3.1.256) [Homo sapiens NAA30; Mus musculus Naa30; Saccharomyces cerevisiae S288C MAK3; Arabidopsis thaliana MAK3]
   note: natural substrates, protein
   ids: MetaCyc RXN-17855; BRENDA BR51869
12. acetyl-CoA + an N-terminal-L-methionyl-L-phenylalanyl-[protein] = an N-terminal-Nalpha-acetyl-L-methionyl-L-phenylalanyl-[protein] + CoA
   enzyme: N-terminal methionine Nalpha-acetyltransferase NatC (EC 2.3.1.256) [Homo sapiens NAA30; Mus musculus Naa30; Saccharomyces cerevisiae S288C MAK3; Arabidopsis thaliana MAK3]; N-terminal methionine Nalpha-acetyltransferase NatE (EC 2.3.1.258) [Homo sapiens NAA50; Mus musculus Naa50; Saccharomyces cerevisiae S288C NAT5]
   note: natural substrates, protein
   ids: MetaCyc RXN-17856; BRENDA BR51870
13. acetyl-CoA + an N-terminal-L-methionyl-L-tryptophyl-[protein] = an N-terminal-Nalpha-acetyl-L-methionyl-L-tryptophyl-[protein] + CoA
   enzyme: N-terminal methionine Nalpha-acetyltransferase NatC (EC 2.3.1.256) [Homo sapiens NAA30; Mus musculus Naa30; Saccharomyces cerevisiae S288C MAK3; Arabidopsis thaliana MAK3]
   note: natural substrates, protein
   ids: MetaCyc RXN-17857; BRENDA BR51871
14. acetyl-CoA + an N-terminal-L-methionyl-L-tyrosyl-[protein] = an N-terminal-Nalpha-acetyl-L-methionyl-L-tyrosyl-[protein] + CoA
   enzyme: N-terminal methionine Nalpha-acetyltransferase NatC (EC 2.3.1.256) [Homo sapiens NAA30; Mus musculus Naa30; Saccharomyces cerevisiae S288C MAK3; Arabidopsis thaliana MAK3]; N-terminal methionine Nalpha-acetyltransferase NatE (EC 2.3.1.258) [Homo sapiens NAA50; Mus musculus Naa50; Saccharomyces cerevisiae S288C NAT5]
   note: natural substrates, protein
   ids: MetaCyc RXN-17858; BRENDA BR51872
15. acetyl-CoA + N-terminal L-alanyl-[protein] = N-terminal N-acetyl-L-alanyl-[protein] + coenzyme A + H+
   enzyme: N-terminal amino-acid Nalpha-acetyltransferase NatA (EC 2.3.1.255) [Homo sapiens NAA10, NAA11; Mus musculus Naa10, Naa11; Saccharomyces cerevisiae S288C ARD1; Arabidopsis thaliana NSI, GNAT4, GNAT5, GNAT6, GNAT7, GNAT10, NAA10]
   note: natural substrates, protein
   ids: MetaCyc RXN-17860
16. N-terminal-L-methionyl-L-alanyl-[protein] + H2O = N-terminal L-alanyl-[protein] + L-methionine
   enzyme: methionyl aminopeptidase (EC 3.4.11.18) [Homo sapiens METAP1, METAP1D, METAP2, RNPEPL1; Mus musculus Metap1, Metap1d, Metap2, Rnpepl1; Saccharomyces cerevisiae S288C MAP1, MAP2; Escherichia coli K-12 map; Arabidopsis thaliana MAP1A, MAP1B, MAP1C, MAP1D, MAP2A, MAP2B; Bacillus subtilis subsp. subtilis str. 168 map, mapB]
   note: natural substrates, protein
   ids: MetaCyc RXN-17873
17. N-terminal-L-methionyl-L-cysteinyl-[protein] + H2O = N-terminal L-cysteinyl-[protein] + L-methionine
   enzyme: methionyl aminopeptidase (EC 3.4.11.18) [Homo sapiens METAP1, METAP1D, METAP2, RNPEPL1; Mus musculus Metap1, Metap1d, Metap2, Rnpepl1; Saccharomyces cerevisiae S288C MAP1, MAP2; Escherichia coli K-12 map; Arabidopsis thaliana MAP1A, MAP1B, MAP1C, MAP1D, MAP2A, MAP2B; Bacillus subtilis subsp. subtilis str. 168 map, mapB]
   note: natural substrates, protein
   ids: MetaCyc RXN-17874
18. N-terminal-L-methionyl-glycyl-[protein] + H2O = N-terminal glycyl-[protein] + L-methionine
   enzyme: methionyl aminopeptidase (EC 3.4.11.18) [Homo sapiens METAP1, METAP1D, METAP2, RNPEPL1; Mus musculus Metap1, Metap1d, Metap2, Rnpepl1; Saccharomyces cerevisiae S288C MAP1, MAP2; Escherichia coli K-12 map; Arabidopsis thaliana MAP1A, MAP1B, MAP1C, MAP1D, MAP2A, MAP2B; Bacillus subtilis subsp. subtilis str. 168 map, mapB]
   note: natural substrates, protein
   ids: MetaCyc RXN-17875
19. N-terminal-L-methionyl-L-seryl-[protein] + H2O = N-terminal L-seryl-[protein] + L-methionine
   enzyme: methionyl aminopeptidase (EC 3.4.11.18) [Homo sapiens METAP1, METAP1D, METAP2, RNPEPL1; Mus musculus Metap1, Metap1d, Metap2, Rnpepl1; Saccharomyces cerevisiae S288C MAP1, MAP2; Escherichia coli K-12 map; Arabidopsis thaliana MAP1A, MAP1B, MAP1C, MAP1D, MAP2A, MAP2B; Bacillus subtilis subsp. subtilis str. 168 map, mapB]
   note: natural substrates, protein
   ids: MetaCyc RXN-17876
20. N-terminal-L-methionyl-L-threonyl-[protein] + H2O = N-terminal L-threonyl-[protein] + L-methionine
   enzyme: methionyl aminopeptidase (EC 3.4.11.18) [Homo sapiens METAP1, METAP1D, METAP2, RNPEPL1; Mus musculus Metap1, Metap1d, Metap2, Rnpepl1; Saccharomyces cerevisiae S288C MAP1, MAP2; Escherichia coli K-12 map; Arabidopsis thaliana MAP1A, MAP1B, MAP1C, MAP1D, MAP2A, MAP2B; Bacillus subtilis subsp. subtilis str. 168 map, mapB]
   note: natural substrates, protein
   ids: MetaCyc RXN-17877
21. N-terminal-L-methionyl-L-valyl-[protein] + H2O = N-terminal L-valyl-[protein] + L-methionine
   enzyme: methionyl aminopeptidase (EC 3.4.11.18) [Homo sapiens METAP1, METAP1D, METAP2, RNPEPL1; Mus musculus Metap1, Metap1d, Metap2, Rnpepl1; Saccharomyces cerevisiae S288C MAP1, MAP2; Escherichia coli K-12 map; Arabidopsis thaliana MAP1A, MAP1B, MAP1C, MAP1D, MAP2A, MAP2B; Bacillus subtilis subsp. subtilis str. 168 map, mapB]
   note: natural substrates, protein
   ids: MetaCyc RXN-17878
Gene names in square brackets are Swiss-Prot proteins with that EC number.